# Lipophosphonoglycan
KEGG compound C05677

[Reactions]
(2-Amino-1-hydroxyethyl)phosphonate <=> Lipophosphonoglycan (R04924)

[Pathways]
Phosphonate and phosphinate metabolism (map00440)

[Comment]
Generic compound in reaction hierarchy

[Cross-references]
PubChem: 7984
